Organism: Homo sapiens

Regulation collected from pathway and interaction resources:
1. E2F4 (Transcription factor E2F4) regulates transcription of [this gene product] [HTRIdb; PMID 17531812]

Intercellular roles and location: intracellular

Target: ANKRD18A
Identifier: Q8IVF6
Protein name: Ankyrin repeat domain-containing protein 18A